Organism: Escherichia coli (strain 55989 / EAEC)

Sub-pathway: D-glycero-alpha-D-manno-heptose 7-phosphate and D-glycero-beta-D-manno-heptose 7-phosphate from sedoheptulose 7-phosphate
Step 1 of 1: Phosphoheptose isomerase, gene gmhA (EC55989_0246), UniProt B7LHF3, EC 5.3.1.28
  2 D-sedoheptulose 7-phosphate = D-glycero-alpha-D-manno-heptose 7-phosphate + D-glycero-beta-D-manno-heptose 7-phosphate [RHEA:27489]
  Cofactors: Zn(2+)
  Location: Cytoplasm
  Evidence for the pathway: by sequence model

Pathway: D-glycero-D-manno-heptose 7-phosphate biosynthesis (carbohydrate biosynthesis) in Escherichia coli (strain 55989 / EAEC).
